Organism: Clostridium beijerinckii (strain ATCC 51743 / NCIMB 8052) (Clostridium acetobutylicum)

Sub-pathway: phosphatidylethanolamine from CDP-diacylglycerol
Step 2 of 2: Phosphatidylserine decarboxylase proenzyme, gene psd (Cbei_0018), UniProt A6LPC8, EC 4.1.1.65
  a 1,2-diacyl-sn-glycero-3-phospho-L-serine + H(+) = a 1,2-diacyl-sn-glycero-3-phosphoethanolamine + CO2 [RHEA:20828]
  Cofactors: pyruvate
  Location: Cell membrane; Peripheral membrane protein
  Evidence for the pathway: by sequence model

Pathway: phosphatidylethanolamine biosynthesis (phospholipid metabolism) in Clostridium beijerinckii (strain ATCC 51743 / NCIMB 8052) (Clostridium acetobutylicum).
